Reaction: Amylose <-> 1-alpha-D-{(1,4)-alpha-D-Glucosyl}(n-1)-alpha-D-glucopyranoside (SABIO-RK)